MNXR117175: unspecific peroxygenase

Reaction: an organic molecule (MNXM159039) + H2O2 (MNXM732620) = an alcohol (MNXM730846) + H2O (WATER)
Not balanced or not checked.
EC numbers: 1.11.2.1 (unspecific peroxygenase)

The same reaction in each source database:
- MetaCyc RXN-11814: an organic molecule + hydrogen peroxide => an alcohol + H2O
